Compound: Perindopril
KEGG compound C07706

Properties:
Formula: C19H32N2O5
Exact mass: 368.2311
Mol weight: 368.47

Comment:
Same as: D03753

Cross-references:
CAS: 82834-16-0
PubChem: 9908
ChEBI: 8024
NIKKAJI: J23.744B
